Chloride channel 7 (gene CLCN7, UniProt A6QQR2, BMDBP01850)

Organism: Bos taurus
Type: enzyme
General function: Inorganic ion transport and metabolism

Associated metabolites:
Chlorine